Regulon: PaaR regulon
Species: Arthrobacter chlorophenolicus A6
Database: RegPrecise 3
Biological process: Phenylacetic acid degradation
Effector: Phenylacetyl-CoA
Regulator family: TetR
Regulator locus tag: Achl_3049
Regulog: PaaR - Micrococcineae
Regulator type: Transcription factor
Regulation mode: repressor
Size: 14 genes in 7 operons
Method: comparative genomics reconstruction; positions are relative to the first gene's start codon

Regulated operons:
- paaT. Site: ACCAACTGACCGTTCTGTCGGT at -73 (score 5.3). Genes: paaT (Achl_2302): Predicted phylacetic acid transporter PaaT.
- paaA-paaB-paaC-paaD-paaE. Site: CCTGAACGAACGGTCGGTAAAT at -64 (score 5.5). Genes: paaA (Achl_2964): Phenylacetate-CoA oxygenase, PaaA subunit; paaB (Achl_2963): Phenylacetate-CoA oxygenase, PaaB subunit; paaC (Achl_2962): Phenylacetate-CoA oxygenase, PaaC subunit; paaD (Achl_2961): Phenylacetate-CoA oxygenase, PaaD subunit; paaE (Achl_2960): Probable phenylacetic acid degradation NADH oxidoreductase paaE (EC 1.-.-.-).
- paaJ-paaF-paaH. Sites: ATTTACAGAACGAACGGTCGGT at -87 (score 5.2); ACAGAACGAACGGTCGGTAAGT at -83 (score 5.6). Genes: paaJ (Achl_3063): Beta-ketoadipyl CoA thiolase (EC 2.3.1.-); paaF (Achl_3062): Enoyl-CoA hydratase (EC 4.2.1.17); paaH (Achl_3061): 3-hydroxybutyryl-CoA dehydrogenase (EC 1.1.1.157).
- paaR. Site: GCTGACCGACCGTTCGTGAGAA at -32 (score 4.6). Genes: paaR (Achl_3049): transcriptional regulator, TetR family.
- paaI-paaK. Site: ACCTAATGAACATTCGGTAAAT at -42 (score 5.1). Genes: paaI (Achl_3047): Phenylacetic acid degradation protein PaaI, thioesterase; paaK (Achl_3048): Phenylacetate-coenzyme A ligase (EC 6.2.1.30).
- paaZ. Site: TATTACCGAACGGACGGTCAGT at -82 (score 5.6). Genes: paaZ (Achl_3053): Aldehyde dehydrogenase (EC 1.2.1.3), PaaZ.
- paaY. Sites: GATTACTGACCGTCCGTTCGGT at -70 (score 4.6); ACTGACCGTCCGTTCGGTAATA at -66 (score 5.6). Genes: paaY (Achl_3054): putative thioesterase family domain protein.
